Benazepril Metabolism Pathway
Source: PathBank, through Pathway Commons. Organism: Homo sapiens.
The pairs below are inferred automatically from reactions and complexes. Any citations are for those, not for the pair itself.

Relations between its molecules:
- benazepril is used to produce benazeprilat.

Genes (0): 
Small molecules (2): benazepril; benazeprilat